A glycan

Properties:
- Mass: 5091.7
- Composition: (Gal)12 (GlcNAc)13 (Man)3

This glycan is (Gal)12 (GlcNAc)13 (Man)3.
KEGG glycan G03710

Cross-references:
- CCSD
- GlyTouCan: G74418NQ
- JCGGDB: JCGG-STR010384
